Causal activity model. Organism: Rattus norvegicus.

1. protein tyrosine kinase activity, enabled by Src [direct assay: PMID 15240807]
   input: Gria2 [PMID 15240807]
   part of: positive regulation of AMPA receptor activity [PMID 15240807]
   directly positively regulates (+) step 3 (Grip1 ionotropic glutamate receptor binding) [direct assay: PMID 32071234]

2. protein serine kinase activity, enabled by Prkca [mutant phenotype: PMID 19908285]
   input: Gria2 [PMID 19908285]
   directly negatively regulates (-) step 3 (Grip1 ionotropic glutamate receptor binding) [mutant phenotype: PMID 11007883]

3. ionotropic glutamate receptor binding, enabled by Grip1 [physical interaction: PMID 23460828]
   input: Gria2 [PMID 23460828]
   provides input for step 4 (Ppfia1 PDZ domain binding) [direct assay: PMID  23460828]

4. PDZ domain binding, enabled by Ppfia1 [physical interaction: pmid:11931740]
   input: Grip1 [pmid:11931740]
   part of: positive regulation of AMPA glutamate receptor clustering [pmid:11931740]
   provides input for step 5 (Git1 protein binding) [direct assay: PMID 12629171]

5. protein binding, enabled by Git1 [direct assay: pmid:12629171]
   input: Ppfia1 [pmid:12629171]
   occurs in: postsynaptic density [pmid:12629171]
   part of: positive regulation of AMPA glutamate receptor clustering [pmid:12629171]

Gene products: Git1, Gria2, Grip1, Ppfia1, Prkca, Src

Model: Grip1 AMPA glutamate receptor clustering (rat)